ITPR1-reduced expression to mGluR1-TRPC3 signaling pathway
KEGG network element N00959, Homo sapiens
Type: Variant

[Definition]
Glutamate -> GRM1 -> GNAQ -> PLCB -> IP3 -> ITPR1* // Ca2+

[Steps]
1) Glutamate (L-Glutamate) activates GRM1.
2) GRM1 activates GNAQ.
3) GNAQ activates PLCB (PLCB1, PLCB2, PLCB3, PLCB4).
4) PLCB leads to IP3 (D-myo-Inositol 1, 4, 5-trisphosphate).
5) IP3 activates ITPR1*.
6) ITPR1* has lost its interaction or reaction with Ca2+ (Calcium cation).

[Variants]
3708v2 (ITPR1*)  ITPR1 reduced expression

[Metabolites]
L-Glutamate (C00025)
D-myo-Inositol 1,4,5-trisphosphate (C01245)
Calcium cation (C00076)

[Genes]
GRM1; glutamate metabotropic receptor 1 (GeneID 2911)
GNAQ; G protein subunit alpha q (GeneID 2776)
PLCB1; phospholipase C beta 1 (GeneID 23236)
PLCB2; phospholipase C beta 2 (GeneID 5330)
PLCB3; phospholipase C beta 3 (GeneID 5331)
PLCB4; phospholipase C beta 4 (GeneID 5332)
ITPR1; inositol 1,4,5-trisphosphate receptor type 1 (GeneID 3708)

[Network maps]
Spinocerebellar ataxia (nt06462)
Pathways of neurodegeneration (nt06466)

[Pathways]
Spinocerebellar ataxia (hsa05017)

[Diseases]
Spinocerebellar ataxia (SCA) (H00063)

[References]
Mark MD et al. Keeping Our Calcium in Balance to Maintain Our Balance. Biochem Biophys Res Commun 483:1040-1050 (2017) doi:10.1016/j.bbrc.2016.07.020
Tada M et al. Roles of inositol 1,4,5-trisphosphate receptors in spinocerebellar ataxias. Neurochem Int 94:1-8 (2016) doi:10.1016/j.neuint.2016.01.007
Kasumu A and Bezprozvanny I. Deranged calcium signaling in Purkinje cells and pathogenesis in spinocerebellar ataxia 2 (SCA2) and other ataxias. Cerebellum 11:630-9 (2012) doi:10.1007/s12311-010-0182-9
Takada SH et al. Determining the Roles of Inositol Trisphosphate Receptors in Neurodegeneration: Interdisciplinary Perspectives on a Complex Topic. Mol Neurobiol 54:6870-6884 (2017) doi:10.1007/s12035-016-0205-8
